Target: CTNNAL1
Organism: Homo sapiens
Identifier: Q9UBT7
Protein name: Alpha-catulin

Regulation collected from pathway and interaction resources:
NEK1 (Serine/threonine-protein kinase Nek1) acts on CTNNAL1 [HPRD, InnateDB, PhosphoPoint, SPIKE; PMID 14690447, 17145710]
AR (Androgen receptor) regulates transcription of CTNNAL1 [HTRIdb; PMID 20610535]
LEF1 (Lymphoid enhancer-binding factor 1) induces transcription of CTNNAL1 [ExTRI, NTNU.Curated; PMID 22359570]
TFAP2A (Transcription factor AP-2-alpha) induces transcription of CTNNAL1 [ExTRI, NTNU.Curated; PMID 22359570]
Binding partners, no direction known: AKAP13 [HPRD, Lit-BM-17; PMID 12270917]; CBY2 [HINT, IntAct; PMID 33961781, 25416956]; DMD [HINT, HuRI, IntAct; PMID 21115837, 33961781, 25416956, 32296183]; RNF135 [HINT, HuRI, IntAct; PMID 33961781, 25416956, 32296183]

Intercellular roles and location: cell adhesion, intracellular, plasma membrane, transmembrane
NetPath pathways: Epidermal growth factor receptor (EGFR)